# fucose-1-phosphate guanylyltransferase
KEGG ortholog K00976
Symbol: FPGT
EC: 2.7.7.30

## Reactions catalysed
* GTP + L-Fucose 1-phosphate <=> Diphosphate + GDP-L-fucose (R01951)

## Pathways
* Fructose and mannose metabolism (map00051)
* Amino sugar and nucleotide sugar metabolism (map00520)
* Metabolic pathways (map01100)
* Biosynthesis of nucleotide sugars (map01250)

## Modules
* GDP-L-Fuc biosynthesis, L-Fuc => GDP-L-Fuc (M01001)

## Functional classification
* Enzymes > 2. Transferases > 2.7  Transferring phosphorus-containing groups > 2.7.7  Nucleotidyltransferases > 2.7.7.30  fucose-1-phosphate guanylyltransferase

## Genes in model organisms
* Homo sapiens (human): FPGT
* Mus musculus (house mouse): Fpgt
* Caenorhabditis elegans (nematode): K03H1.13
* Rattus norvegicus (rat): Fpgt
* Danio rerio (zebrafish): fpgt

## Cross-references
* GO: 0047341

## References
* Pastuszak I et al. GDP-L-fucose pyrophosphorylase. Purification, cDNA cloning, and properties of the enzyme. J Biol Chem 273:30165-74 (1998) PMID:9804772
